References for The 3 TMS Na+/H+ antiporter, NhaM (NhaM) Family (TC 2.A.134)

Shao, L., T. Xu, X. Zheng, D. Shao, H. Zhang, H. Chen, Z. Zhang, M. Yan, H. Abdel-Motaal, and J. Jiang. (2020). A novel three-TMH Na/H antiporter and the functional role of its oligomerization. J. Mol. Biol. 433: 166730. [Epub: Ahead of Print]